Reaction: 1-[(8Z,11Z,14Z)-icosatrienoyl]-sn-glycero-3-phosphocholine [side 1] = 1-[(8Z,11Z,14Z)-icosatrienoyl]-sn-glycero-3-phosphocholine [side 2]
Mass and charge balanced. Transport between compartments.
Compounds:
- 1-[(8Z,11Z,14Z)-icosatrienoyl]-sn-glycero-3-phosphocholine (MNXM60757; chebi:86256), C28H52NO7P, charge 0, SMILES CCCCC/C=C\C/C=C\C/C=C\CCCCCCC(=O)OC[C@@H](O)COP(=O)([O-])OCC[N+](C)(C)C

The same reaction in each source database:
- BiGG: 1-Dihomo-Linolenoylglycerophosphocholine (20:3, Delta 8, 11, 14), Lysopc A C20:3 [model boundary] = 1-Dihomo-Linolenoylglycerophosphocholine (20:3, Delta 8, 11, 14), Lysopc A C20:3 [extracellular]
- BiGG: 1-Dihomo-Linolenoylglycerophosphocholine (20:3, Delta 8, 11, 14), Lysopc A C20:3 [cytosol] = 1-Dihomo-Linolenoylglycerophosphocholine (20:3, Delta 8, 11, 14), Lysopc A C20:3 [extracellular]

Names: Exchange of 1-Dihomo-Linolenoylglycerophosphocholine (20:3, Delta 8, 11, 14), Lysopc A C20:3; Transport of 1-Dihomo-Linolenoylglycerophosphocholine (20:3, Delta 8, 11, 14), Lysopc A C20:3, Vescicular

Source identifiers: BiGG EX_pcholn203_hs_e, BiGG PCHOLN203_HSt1e
MetaNetX MNXR156978
